# Solriamfetol hydrochloride (USAN)
KEGG drug D11328
Also called: Sunosi (TN)

Properties:
  Formula: C10H14N2O2. HCl
  Exact mass: 230.0822
  Mol weight: 230.69

Efficacy:
  Wake-promoting agent, Noradrenalin and dopamine reuptake inhibitor

Diseases:
  Narcolepsy

Targets:
  SLC6A2 (NAT1)
  SLC6A3 (DAT1)

Pathways of the targets:
  Synaptic vesicle cycle (hsa04721)
  Dopaminergic synapse (hsa04728)

Class:
  Neuropsychiatric agent
  DG03059  Noradrenalin and dopamine reuptake inhibitor (NDRI)

Classification:
  Anatomical Therapeutic Chemical (ATC) classification > N NERVOUS SYSTEM > N06 PSYCHOANALEPTICS > N06B PSYCHOSTIMULANTS, AGENTS USED FOR ADHD AND NOOTROPICS > N06BA Centrally acting sympathomimetics > N06BA14 Solriamfetol
  USP drug classification > Sleep Disorder Agents > Wakefulness Promoting Agents > Solriamfetol
  Drug groups > Neuropsychiatric agent > DG03059  Noradrenalin and dopamine reuptake inhibitor (NDRI) > DG02989  Sorliamfetol
  Target-based classification of drugs > Transporters > Solute carrier family > SLC6 > SLC6A2 (NAT1)
  Target-based classification of drugs > Transporters > Solute carrier family > SLC6 > SLC6A3 (DAT1)
  New drug approvals in the USA [br08319.html] > New molecular entities and new therapeutic biological products
  New drug approvals in Europe [br08329.html] > European public assessment reports (EPAR) authorised medicine
  New drug approvals in the USA, Europe and Japan [br08328.html] > Approval dates by FDA, EMA and PMDA

Comment:
  Wake-promoting agent for the treatment of excessive sleepiness associated with narcolepsy or obstructive sleep apnea
  ATC code: N06BA14
  Chemical structure group: DG02989
  Product (DG02989): D11328<US>

Cross-references:
  CAS: 178429-65-7
  PubChem: 384585306
